Organism: Homo sapiens

Receptors in cell-cell communication lists:
- SLC29A2 (Equilibrative nucleoside transporter 2): listed by MEBOCOST; metabolite transporter

Ligand: Deoxyadenosine